Text mining of the figure suggests these Homo sapiens genes: PAM, LRIT1, SHCBP1, ATP7B, CD163L1, ACACA, BMS1, ACACB, LYST, GAD1, SLC50A1, UCN3, SLC35A2, UGT1A, UGT1A1, UGT1A2P, UGT1A3, UGT1A4, UGT1A5, UGT1A6, UGT1A7, UGT1A8, UGT1A9, UGT1A10, UGT1A11P, UGT1A12P, UGT1A13P, UGT2A1, UGT2A2, UGT2A3, UGT2B4, UGT2B7, UGT2B10, UGT2B11, UGT2B15, UGT2B17, UGT2B24P, UGT2B25P, UGT2B26P, UGT2B27P, UGT2B28, UGT2B29P, UGT3A1, UGT3A2, UGT8, XK, NLRP1, MYB, CISH, POC1A

Caption: Dynamic molecular mechanism portrait of the anthocyanin synthesis pathway illustrating the color formation of Tibetan hulless barley seed coats. The red line represents the higher PCG expression level at the soft dough stage in purple Nierumuzha relative to white Kunlun 10. The blue line represents a much lower level of expression. Both cis- and trans-regulated lncRNAs that are consistent with the expression pattern of their target PCGs are written in red font, and those that are not consistent with the expression pattern of their target PCGs are written in blue
Paper: Transcriptome Screening of Long Noncoding RNAs and Their Target Protein-Coding Genes Unmasks a Dynamic Portrait of Seed Coat Coloration Associated with Anthocyanins in Tibetan Hulless Barley. Kaifeng Zheng, et al. Int J Mol Sci. 2023 Jul;24(13). PMC10341697, F7
Pathway figure: Dynamic molecular mechanism portrait of the anthocyanin synthesis pathway illustrating the color formation of Tibetan hulless barley seed coats
